Ortholog: F-box protein 25/32
KEGG ortholog K10305
Symbol: FBXO25_32

## Pathways
* FoxO signaling pathway (map04068)

## Functional classification
* KEGG Orthology (KO) > Brite Hierarchies > Protein families: genetic information processing > Ubiquitin system
* Ubiquitin system > Ubiquitin ligases (E3) > Multi subunit type E3 > SCF complex > Target recognizing subunit (F-box)

## Genes in model organisms
* Homo sapiens (human): FBXO32, FBXO25
* Mus musculus (house mouse): Fbxo25, Fbxo32
* Drosophila melanogaster (fruit fly): CG11658
* Caenorhabditis elegans (nematode): mfb-1
* Rattus norvegicus (rat): Fbxo32, Fbxo25
* Danio rerio (zebrafish): fbxo32, fbxo25

## References
* Foletta VC et al. The role and regulation of MAFbx/atrogin-1 and MuRF1 in skeletal muscle atrophy. Pflugers Arch 461:325-35 (2011) doi:10.1007/s00424-010-0919-9
* Tintignac LA et al. Degradation of MyoD mediated by the SCF (MAFbx) ubiquitin ligase. J Biol Chem 280:2847-56 (2005) doi:10.1074/jbc.M411346200
